Protease Inhibitors
organism not stated, Comparative Toxicogenomics Database, MeSH D011480

Protease Inhibitors results in decreased activity of protein:
- DPP8, DPP9 (PMID 16725115)

Interactions in context:
- ABCC1 protein affects the export of Protease Inhibitors (PMID 15731742)
